Curated chemical-gene interactions, Comparative Toxicogenomics Database
Organism: Homo sapiens

The compound results in decreased expression of protein:
- HIF1A (PMID 25192544)

The compound results in increased activity of protein:
- PKM (PMID 25388478)

The compound affects the activity of protein:
- PLA2G2A (PMID 8190018)

Interactions in context:
- the compound inhibits the reaction [[cobaltous chloride co-treated with Glucose] promotes the reaction [HIF1A protein binds to EP300 protein]] (PMID 25192544)
- benzyloxycarbonylleucyl-leucyl-leucine aldehyde inhibits the reaction [the compound inhibits the reaction [[cobaltous chloride co-treated with Glucose] results in increased expression of HIF1A protein]] (PMID 25192544)
- benzyloxycarbonylleucyl-leucyl-leucine aldehyde inhibits the reaction [the compound results in decreased expression of HIF1A protein] (PMID 25192544)
- epoxomicin inhibits the reaction [the compound inhibits the reaction [[cobaltous chloride co-treated with Glucose] results in increased expression of HIF1A protein]] (PMID 25192544)
- epoxomicin inhibits the reaction [the compound results in decreased expression of HIF1A protein] (PMID 25192544)
- MG 262 inhibits the reaction [the compound inhibits the reaction [[cobaltous chloride co-treated with Glucose] results in increased expression of HIF1A protein]] (PMID 25192544)
- MG 262 inhibits the reaction [the compound results in decreased expression of HIF1A protein] (PMID 25192544)
- the compound inhibits the reaction [[cobaltous chloride co-treated with Glucose co-treated with Cycloheximide] results in decreased expression of HIF1A protein] (PMID 25192544)
- the compound inhibits the reaction [[cobaltous chloride co-treated with Glucose] results in increased expression of and results in decreased ubiquitination of HIF1A protein] (PMID 25192544)
- the compound promotes the reaction [Cycloheximide inhibits the reaction [[cobaltous chloride co-treated with Glucose] results in increased expression of HIF1A protein]] (PMID 25192544)
- the compound inhibits the reaction [[cobaltous chloride co-treated with Glucose] results in increased expression of MKI67 mRNA] (PMID 25192544)
- the compound inhibits the reaction [[cobaltous chloride co-treated with Glucose] results in increased expression of MKI67 protein] (PMID 25192544)
- the compound inhibits the reaction [[cobaltous chloride co-treated with Glucose] results in increased expression of PCNA mRNA] (PMID 25192544)
- the compound inhibits the reaction [[cobaltous chloride co-treated with Glucose] results in increased expression of PCNA protein] (PMID 25192544)
- the compound inhibits the reaction [[cobaltous chloride co-treated with Glucose] results in increased expression of VEGFA mRNA] (PMID 25192544)
- the compound inhibits the reaction [[cobaltous chloride co-treated with Glucose] results in increased expression of VEGFA protein] (PMID 25192544)

Effects on cell and tissue processes:
- the compound inhibits the reaction [[cobaltous chloride co-treated with Glucose] results in increased lipid oxidation], in Retina, Endothelial Cells, Cells, Cultured (PMID 25192544)
- the compound inhibits the reaction [[[cobaltous chloride co-treated with Glucose] results in increased lipid oxidation] which results in increased abundance of Malondialdehyde], in Retina, Endothelial Cells, Cells, Cultured (PMID 25192544)
- the compound inhibits the reaction [[cobaltous chloride co-treated with Glucose] results in increased positive regulation of angiogenesis], in Retina, Endothelial Cells, Cells, Cultured (PMID 25192544)
- the compound inhibits the reaction [[cobaltous chloride co-treated with Glucose] results in increased positive regulation of cell population proliferation], in Retina, Endothelial Cells, Cells, Cultured (PMID 25192544)
- the compound inhibits the reaction [[cobaltous chloride co-treated with Glucose] results in increased positive regulation of endothelial cell migration], in Retina, Endothelial Cells, Cells, Cultured (PMID 25192544)
- the compound inhibits the reaction [[cobaltous chloride co-treated with Glucose] results in increased positive regulation of NAD(P)H oxidase activity], in Retina, Endothelial Cells, Cells, Cultured (PMID 25192544)
- the compound inhibits the reaction [[cobaltous chloride co-treated with Glucose] results in increased positive regulation of reactive oxygen species biosynthetic process], in Retina, Endothelial Cells, Cells, Cultured (PMID 25192544)

Compound: scutellarin (MeSH C484876)
